# Bacteriochlorophyll a
KEGG compound C11242

Properties:
Formula: C55H74MgN4O6
Exact mass: 910.5459
Mol weight: 911.50

Reactions:
Bacteriochlorophyll a + 3 NADP+ <=> Geranylgeranyl bacteriochlorophyllide a + 3 NADPH + 3 H+ (R11226, EC 1.3.1.111)

Pathways:
Porphyrin metabolism (map00860)
Biosynthesis of secondary metabolites (map01110)

Cross-references:
PubChem: 13420
ChEBI: 30033
PDB-CCD: BCL[PDBj]
